SOF1 (SGD:S000003934)
Organism: Saccharomyces cerevisiae S288C
Type: Gene Ontology causal activity model

Annotated activities:
- SOF1 has mRNA binding [high throughput direct assay: PMID 23222640]
- SOF1 acts in maturation of SSU-rRNA from tricistronic rRNA transcript (SSU-rRNA, 5.8S rRNA, LSU-rRNA) [mutant phenotype: PMID 8508778]
Other statements:
- SOF1 (located in nucleolus) [direct assay: PMID 8508778]
- SOF1 (part of 90S preribosome) [high throughput direct assay: PMID 12150911]
- SOF1 (part of small-subunit processome) [direct assay: PMID 12068309]